A KEGG ortholog group

[Pathways]
* Ubiquitin mediated proteolysis (map04120)

[Functional classification]
* KEGG Orthology (KO) > Brite Hierarchies > Protein families: genetic information processing > Ubiquitin system
* Enzymes > 2. Transferases > 2.3  Acyltransferases > 2.3.2  Aminoacyltransferases > 2.3.2.26  HECT-type E3 ubiquitin transferase
* Ubiquitin system > Ubiquitin ligases (E3) > HECT type E3

Name of this ortholog: NEDD4-like E3 ubiquitin-protein ligase WWP2
KEGG ortholog K05630
Symbol: WWP2, AIP2
EC: 2.3.2.26

[Genes in model organisms]
* Homo sapiens (human): WWP2
* Mus musculus (house mouse): Wwp2
* Rattus norvegicus (rat): Wwp2
* Danio rerio (zebrafish): wwp2

[References]
* Chen A et al. The HECT-type E3 ubiquitin ligase AIP2 inhibits activation-induced T-cell death by catalyzing EGR2 ubiquitination. Mol Cell Biol 29:5348-56 (2009) doi:10.1128/MCB.00407-09
* Xu H et al. WWP2 promotes degradation of transcription factor OCT4 in human embryonic stem cells. Cell Res 19:561-73 (2009) doi:10.1038/cr.2009.31
